aspm (ZFIN:ZDB-GENE-050208-620)
Organism: Danio rerio
Type: Gene Ontology causal activity model

Annotated activities:
- aspm acts causally upstream of or within mitotic cell cycle [PMID 21620798]